FCGR2A: pathway-derived functional interactions
Reactome functional interaction network. Organism: Homo sapiens.

FCGR2A acts on [activation] LAT.
FCGR2A acts on [catalysis, same complex, shared input] PLCG1, PLCG2, VAV1, VAV2, VAV3.
FCGR2A acts on [catalysis] RAC1.
FCGR2A acts on and is acted on by [catalysis, same complex, shared input] IGHG1, IGHG2, IGHG3, IGHG4, IGHV, IGHV1-2, IGHV1-46, IGHV1-69, IGHV2-5, IGHV2-70, IGHV3-11, IGHV3-13, IGHV3-23, IGHV3-30, IGHV3-33, IGHV3-48, IGHV3-53, IGHV3-7, IGHV3-9, IGHV4-34, IGHV4-39, IGHV4-59, IGHV7-81, IGKC, IGKV1-12, IGKV1-16, IGKV1-17, IGKV1-33, IGKV1-39, IGKV1-5, IGKV1D-12, IGKV1D-16, IGKV2-29, IGKV2-30, IGKV2D-28, IGKV2D-30, IGKV2D-40, IGKV3-11, IGKV3-15, IGKV3-20, IGKV3D-20, IGKV4-1, IGKV5-2, IGLC1, IGLC2, IGLC3, IGLC6, IGLC7, IGLV, IGLV1-40, IGLV1-44, IGLV1-47, IGLV1-51, IGLV2-11, IGLV2-14, IGLV2-23, IGLV2-8, IGLV3-1, IGLV3-19, IGLV3-21, IGLV3-25, IGLV3-27, IGLV6-57, IGLV7-43, SYK, V1-11, V1-13, V1-16, V1-20, V1-3, V1-5, V1-7, V1-9, V2-11, V2-15, V2-17, V2-19, V2-8, V3-2, V3-3, V3-4, V4-1, V4-2, V4-6, V5-1, V5-4, V5-6.
FCGR2A acts on and is acted on by [catalysis, shared input] CD247, CD3G, FCGR1A, FCGR3A.
FCGR2A is acted on by [catalysis] FGR, FYN, HCK, LYN, SRC, YES1.
FCGR2A is acted on by [expression control] STAT3.
FCGR2A is functionally linked, without direction, to [same complex, shared input] CRK, DOCK1, ELMO1, ELMO2, ITGAM, ITGB2, PIK3CA, PIK3CB, PIK3R1, PIK3R2.
FCGR2A is functionally linked, without direction, to [same reaction] PTPN1.
FCGR2A is functionally linked, without direction, to [shared input] ACTR2, ACTR3, ARPC1A, ARPC1B, ARPC2, ARPC3, ARPC4, ARPC5, MYH2, MYO1C.